Complex: bZIP transcription factor complex, ATF7-BACH1
Organism: Homo sapiens
Complex Portal accession: CPX-6781
Assembly: Heterodimer

Transcription factor complex which binds to a specific DNA consensus sequence to regulate transcription. The DNA recognition sequence depends on the composition of the bZIP dimer with the complex either binding to the preferred region of one of the partners or to a novel bZIP cognate site.

Properties: Dimerization is mediated by the basic leucine-zipper (bZIP) 60-80 amino acid domain, consisting of a highly conserved DNA binding basic region and a more diversified leucine zipper dimerization region. The latter domain adopts an alpha helical structure where leucine, or leucine-like, side chains line up on the same side of the helix and interact with the alpha helix of the leucine zipper of the other family member to enable dimer formation. DNA binding specificity appears to be linked to low-affinity binding sites which guide transcription factors to their cognate target sites.

Gene Ontology: regulation of transcription by RNA polymerase II (GO:0006357); DNA-binding transcription factor activity, RNA polymerase II-specific (GO:0000981); RNA polymerase II transcription regulatory region sequence-specific DNA binding (GO:0000977); RNA polymerase II transcription regulator complex (GO:0090575); nucleus (GO:0005634)

Components:
1. BACH1 (Transcription regulator protein BACH1, UniProt O14867), 1 copy
2. ATF7 (Cyclic AMP-dependent transcription factor ATF-7, UniProt P17544), 1 copy

Evidence: physical interaction evidence used in manual assertion (ECO:0000353); intact:EBI-10890549
References: PMID 20102225, PMID 28186491, PMID 23661758